bacteriochlorophyll c biosynthesis (MetaCyc pathway; reactions matched in BKMS-react)

1. S-adenosyl-L-methionine + 8-ethyl-12-methyl-3-vinylbacteriochlorophyllide d = S-adenosyl-L-homocysteine + 8,12-diethyl-3-vinylbacteriochlorophyllide d
   enzyme: bacteriochlorophyllide d C-121-methyltransferase (EC 2.1.1.331)
   note: natural substrates
   ids: MetaCyc RXN-17430; BRENDA BR51850
2. S-adenosyl-L-methionine + 8,12-diethyl-3-vinylbacteriochlorophyllide d = S-adenosyl-L-homocysteine + 12-ethyl-8-propyl-3-vinylbacteriochlorophyllide d
   enzyme: bacteriochlorophyllide d C-82-methyltransferase (EC 2.1.1.332)
   note: natural substrates
   ids: MetaCyc RXN-17431; BRENDA BR51851
3. S-adenosyl-L-methionine + 12-ethyl-8-propyl-3-vinylbacteriochlorophyllide d = S-adenosyl-L-homocysteine + 12-ethyl-8-isobutyl-3-vinylbacteriochlorophyllide d
   enzyme: bacteriochlorophyllide d C-82-methyltransferase (EC 2.1.1.332)
   note: natural substrates
   ids: MetaCyc RXN-17432; BRENDA BR51852
4. S-adenosyl-L-methionine + (31R)-8-ethyl-12-methylbacteriochlorophyllide d = S-adenosyl-L-homocysteine + (31R)-8-ethyl-12-methylbacteriochlorophyllide c + H+
   enzyme: bacteriochlorophyllide d C-20 methyltransferase (EC 2.1.1.333)
   note: natural substrates
   ids: MetaCyc RXN-17441
5. S-adenosyl-L-methionine + (31R)-8,12-diethylbacteriochlorophyllide d = S-adenosyl-L-homocysteine + (31R)-8,12-diethylbacteriochlorophyllide c + H+
   enzyme: bacteriochlorophyllide d C-20 methyltransferase (EC 2.1.1.333)
   note: natural substrates
   ids: MetaCyc RXN-17443
6. S-adenosyl-L-methionine + 12-ethyl-8-propylbacteriochlorophyllide d = S-adenosyl-L-homocysteine + 12-ethyl-8-propylbacteriochlorophyllide c + H+
   enzyme: bacteriochlorophyllide d C-20 methyltransferase (EC 2.1.1.333)
   note: natural substrates
   ids: MetaCyc RXN-17444
7. S-adenosyl-L-methionine + 12-ethyl-8-isobutylbacteriochlorophyllide d = S-adenosyl-L-homocysteine + 12-ethyl-8-isobutylbacteriochlorophyllide c + H+
   enzyme: bacteriochlorophyllide d C-20 methyltransferase (EC 2.1.1.333)
   note: natural substrates
   ids: MetaCyc RXN-17445
8. divinyl chlorophyllide a + NADPH + H+ = monovinyl chlorophyllide a + NADP+
   enzyme: 3,8-divinyl protochlorophyllide a 8-vinyl-reductase (NADPH) (EC 1.3.1.75) [Arabidopsis thaliana DVR]
   note: natural substrates
   ids: KEGG R06272; MetaCyc RXN-5286; BRENDA BS426337
9. 3,8-divinyl chlorophyllide a + reduced ferredoxin [iron-sulfur] cluster + H+ = chlorophyllide a + oxidized ferredoxin [iron-sulfur] cluster
   enzyme: 3,8-divinyl protochlorophyllide a 8-vinyl-reductase (NADPH) (EC 1.3.1.75) [Arabidopsis thaliana DVR]; 3,8-divinyl protochlorophyllide a 8-vinyl-reductase (ferredoxin) (EC 1.3.7.13); chlorophyllide a reductase (EC 1.3.7.15)
   note: natural substrates, generic, protein
   ids: MetaCyc RXN-17491; BRENDA BS442182
10. (31R)-8,12-diethylbacteriochlorophyllide d = 8,12-diethyl-3-vinylbacteriochlorophyllide d + H2O
   enzyme: 3-vinyl bacteriochlorophyllide d 31-hydratase (EC 4.2.1.169)
   note: natural substrates
   ids: MetaCyc RXN-17435
11. (31R)-8-ethyl-12-methylbacteriochlorophyllide d = 8-ethyl-12-methyl-3-vinylbacteriochlorophyllide d + H2O
   enzyme: 3-vinyl bacteriochlorophyllide d 31-hydratase (EC 4.2.1.169)
   note: natural substrates
   ids: MetaCyc RXN-17436
12. (31R)-8-ethyl-12-methylbacteriochlorophyllide c + (2E,6E)-farnesyl diphosphate + H+ = (31R)-8-ethyl-12-methylbacteriochlorophyll c + diphosphate
   enzyme:  (EC 2.5.1.bl)
   note: natural substrates
   ids: MetaCyc RXN-17442
13. (31R)-8,12-diethylbacteriochlorophyllide c + (2E,6E)-farnesyl diphosphate + H+ = (31R)-8,12-diethylbacteriochlorophyll c + diphosphate
   enzyme:  (EC 2.5.1.bl)
   note: natural substrates
   ids: MetaCyc RXN-17446
14. 12-ethyl-8-propylbacteriochlorophyllide c + (2E,6E)-farnesyl diphosphate + H+ = 12-ethyl-8-propylbacteriochlorophyll c + diphosphate
   enzyme:  (EC 2.5.1.bl)
   note: natural substrates
   ids: MetaCyc RXN-17447
15. 12-ethyl-8-isobutylbacteriochlorophyllide c + (2E,6E)-farnesyl diphosphate + H+ = 12-ethyl-8-isobutylbacteriochlorophyll c + diphosphate
   enzyme:  (EC 2.5.1.bl)
   note: natural substrates
   ids: MetaCyc RXN-17448
16. 12-Ethyl-8-propyl-3-vinylbacteriochlorophyllide d + H2O <=> 12-Ethyl-8-propylbacteriochlorophyllide d
   enzyme: 3-vinyl bacteriochlorophyllide d 31-hydratase (EC 4.2.1.169)
   note: natural substrates
   ids: MetaCyc RXN-17434
17. 12-Ethyl-8-isobutyl-3-vinylbacteriochlorophyllide d + H2O <=> 12-Ethyl-8-isobutylbacteriochlorophyllide d
   enzyme: 3-vinyl bacteriochlorophyllide d 31-hydratase (EC 4.2.1.169)
   note: natural substrates
   ids: MetaCyc RXN-17433
18. chlorophyllide a + H2O = 8-ethyl-12-methyl-3-vinyl-bacteriochlorophyllide d + methanol + CO2
   enzyme: chlorophyllide a hydrolase (EC 3.1.1.100)
   note: natural substrates
   ids: KEGG R09061; MetaCyc RXN-17429; BRENDA BR51768
Gene names in square brackets are Swiss-Prot proteins with that EC number.